Regulon: GutR regulon
Organism: Lactobacillus rhamnosus GG
Source: RegPrecise 3
Regulator type: Transcription factor
Regulation mode: activator
Size: 6 genes in 1 operons
Method: comparative genomics reconstruction; positions are relative to the first gene's start codon
Biological process: Sorbitol utilization
Effector: HPr, phosphocarrier protein; GutB, sorbitol-specific PTS EIIB component
Regulator family: BglG
Regulator locus tag: LGG_02721
Regulog: GutR - Lactobacillaceae

Regulated operons:
Operon gutF-gutR-gutM-gutC-gutB-gutA
  Site: TTTTCA-(8)-GGAAAA at -88 (score 7.3)
  gutF (LGG_02722): Sorbitol-6-phosphate 2-dehydrogenase (EC 1.1.1.140)
  gutR (LGG_02721): Sorbitol utilization transcriptional regulator GutR, BglG family
  gutM (LGG_02720): Glucitol operon activator protein
  gutC (LGG_02719): Sorbitol-specific PTS, EIIC component (EC 2.7.1.69)
  gutB (LGG_02718): Sorbitol-specific PTS, EIIB component (EC 2.7.1.69)
  gutA (LGG_02717): Sorbitol-specific PTS, EIIA component (EC 2.7.1.69)
